Candidate Homo sapiens genes, from OCR of the figure and alias matching: ALDH1A1, AVP, ADH1A, ADH1B, ADH1C, ADH4, ADH5, ADH6, ADH7, ADHFE1, ALDH2, CYP2E1, IRF6, TNF, IL1A, IL1B, IL6

Caption: Mechanisms of ALD. Ethanol is primarily metabolized in the liver by ADH to acetaldehyde, which forms acetaldehyde-protein adducts and contributes to hepatocellular dysfunction. Acetaldehyde is further oxidized by ALDH1/ALDH2 to acetate, accompanied by an increased NADH/NAD+ ratio, inhibition of the TCA cycle, and lipid accumulation. Chronic alcohol intake also induces CYP2E1 via the MEOS pathway, generating excessive ROS and oxidative stress. In addition, gut barrier disruption promotes LPS translocation into the portal vein, activating Kupffer cells and triggering inflammatory cytokine release, thereby exacerbating liver injury. Abbreviations: ADH, Alcohol dehydrogenase; ALDH, Aldehyde dehydrogenase; CYP2E1, Cytochrome P450 2E1; ER, Endoplasmic reticulum; IL-1β, Interleukin-1 beta; IL-6, Interleukin-6; LPS, Lipopolysaccharide; MEOS, Microsomal ethanol-oxidizing system; NADH/NAD+, ratio of reduced nicotinamide adenine dinucleotide to its oxidized form; ROS, Reactive oxygen species; TCA, Tricarboxylic acid cycle; TNF-α, Tumor necrosis factor-alpha. Created with BioGDP.com [26]
Paper: Natural Alkaloids Against Liver Injury: Mechanistic Insights and Multi-Target Therapeutic Potential. Yating Xiao, et al. Biomolecules. 2026 Jun;16(6). PMC13297065, F3
Pathway figure: Ethanol metabolism, oxidative stress and inflammation in alcohol-associated liver disease (ALD)
